MNXR177503: RXN-9579.c

Reaction: L-glutamine + UDP-3-oxo-alpha-D-glucose = UDP-alpha-D-kanosamine + L-glutamate
Not balanced or not checked.
Compounds:
- L-glutamine (MNXM37; chebi:58359), C5H10N2O3, charge 0, SMILES NC(=O)CC[C@H]([NH3+])C(=O)[O-]
- UDP-3-oxo-alpha-D-glucose (MNXM731131; chebi:71965), C15H20N2O17P2, charge -2, SMILES O=C1C=CN([C@@H]2O[C@H](COP(=O)([O-])OP(=O)([O-])O[C@H]3O[C@H](CO)[C@@H](O)C(=O)[C@H]3O)[C@@H](O)[C@H]2O)C(=O)N1
- UDP-alpha-D-kanosamine (MNXM5979; chebi:71964), C15H24N3O16P2, charge -1, SMILES [NH3+][C@@H]1[C@@H](O)[C@@H](OP(=O)([O-])OP(=O)([O-])OC[C@H]2O[C@@H](N3C=CC(=O)NC3=O)[C@H](O)[C@@H]2O)O[C@H](CO)[C@H]1O
- L-glutamate (MNXM741173; chebi:29985), C5H8NO4, charge -1, SMILES [NH3+][C@@H](CCC(=O)[O-])C(=O)[O-]

The same reaction in each source database:
- ModelSEED rxn25678 (RXN-9579.c): L-Glutamine + 2 H+ + UDP-3-ketoglucose = L-Glutamate + UDP-kanosamine
